Organism: Mus musculus
Source: CORUM
Purification: molecular sieving;  cosedimentation
Reference: PMID 8940013

Subunits (2):
- Grb2 (growth factor receptor bound protein 2): Growth factor receptor-bound protein 2
- Sos1 (SOS Ras/Rac guanine nucleotide exchange factor 1): Son of sevenless homolog 1

Complex: Grb2-mSos1 complex
The stoichiometry of the Grb2-mSos1 complex was 1:1. Grb2-mSos1 is a stable complex and both proteins can exist in a constitutive complex in unstimulated cells.
Functions: intracellular signal transduction
